Gene list: RAFFAELE_EXP.1_6H_WT/T0-TIMEPOINT_UP
Species: Arabidopsis thaliana
Database: PlantGSEA
Description: Significantly induced-regulated in 6h / Exp. 1 upon inoculated wild-type plants compared to the T0 timepoint (Table S1 PubmedID:18326828)
Collection: Literature

Genes (257):
4CL5, AAC2, ABCA7, ABCB21, ABCG40, ACA2, ACR7, ADT5, AGP12, AIR12, ALDH2C4, alpha-ADR, AOC1, AOC3, APR3, AT1G02360, AT1G03040, AT1G04770, AT1G05340, AT1G06000, AT1G07160, AT1G11100, AT1G13340, AT1G13470, AT1G22410,
AT1G23850, AT1G25400, AT1G26380, AT1G28600, AT1G30700, AT1G43910, AT1G48860, AT1G51820, AT1G51890, AT1G51920, AT1G55210, AT1G56060, AT1G57630, AT1G59910, AT1G65690, AT1G67800, AT1G68620, AT1G76360, AT1G76600, AT1G77370, AT1G77840, AT1G78210, AT2G04400, AT2G12290, AT2G16900,
AT2G17500, AT2G18690, AT2G21520, AT2G26440, AT2G27660, AT2G30550, AT2G39360, AT2G41380, AT2G42360, AT2G43320, AT3G01720, AT3G02840, AT3G04640, AT3G09010, AT3G09410, AT3G13310, AT3G13950, AT3G18250, AT3G19030, AT3G22160, AT3G22600, AT3G25610, AT3G44590, AT3G47480, AT3G47540,
AT3G51450, AT3G54150, AT3G55470, AT3G55840, AT3G57450, AT3G57460, AT4G03450, AT4G08850, AT4G11170, AT4G12070, AT4G16260, AT4G21865, AT4G22470, AT4G25030, AT4G25900, AT4G26910, AT4G28400, AT4G36500, AT4G39670, AT5G03610, AT5G05190, AT5G06750, AT5G08240, AT5G10750, AT5G10760,
AT5G15640, AT5G18470, AT5G18750, AT5G24760, AT5G25260, AT5G26220, AT5G35735, AT5G37740, AT5G38710, AT5G38900, AT5G39670, AT5G44390, AT5G46230, AT5G47730, AT5G52760, AT5G52810, AT5G53110, AT5G63680, AT5G67340, ATDAD1, AtIPCS2, ATL6, ATMG01200, ATR2, ATSDI1,
B120, BAP1, BIP3, CAF1a, CCR2, CDPK1, CHI, CHX16, CIPK8, COBL2, COBL5, COBL8, CRF11, CRK13, CRK36, CRK7, cwINV6, CYP710A1, CYP71A13, CYP81D8, CYP83B1, DHNAT1, DHS1, DIC2, DLAH,
DUR3, EDA9, EDS16, EDS5, EXLA1, EXO, EXO70H1, FAS4, FMO1, FRK1, G6PD6, GAD4, GBF6, GID1B, GLP5, GLR2.5, GPT2, GPX2, GRX480, GSTU11, GSTU13, GSTU4, HA2, HEMA2, HLECRK,
Hsp70-2, JAZ1, LACS3, LCAT3, LHT7, LOX4, MKS1, MSRB7, MSRB9, MSS3, MYB15, NAC047, NAC053, nad4L, NADP-ME2, NIMIN1, NPC3, NSF, NST-K1, OMT1, OPR3, PA200, PAD3, PAD4, PAL1,
PAL2, PAP17, PBD2, PBP1, PCR2, PER4, PHF1, PHI-1, PHT1;4, PLDBETA2, PLL4, PMT5, PPI1, PR5, PS2, PSK2, PSK4, RDUF1, RDUF2, RHL41, RING1, RPT2a, SARD1, SBT3.3, SBT3.5,
SIP1A, SOT16, SPX1, SRG3, SS2, STN1, STZ, SULTR1;2, SULTR4;1, TAT3, TCH4, Tic20-IV, TPX1, TRP1, UCP5, UGT73B1, UGT73B5, VSR7, WAKL10, WES1, WRKY11, WRKY22, WRKY46, WRKY48, WRKY54,
XGD1, XTH18, YLS5, ZAT11, ZCF37, ZF3, ZIP11
